beta-carotene,reduced ferredoxin [iron-sulfur] cluster:oxygen 3-oxidoreductase
KEGG reaction R07558

Equation:
beta-Carotene + 2 Reduced ferredoxin + H+ + Oxygen <=> beta-Cryptoxanthin + 2 Oxidized ferredoxin + H2O

Compounds:
H2O (C00001, H2O)
Oxygen (C00007, O2)
H+ (C00080, H)
Reduced ferredoxin (C00138)
Oxidized ferredoxin (C00139)
beta-Carotene (C02094, C40H56)
beta-Cryptoxanthin (C08591, C40H56O)

Substrate-product pairs:
beta-Carotene / beta-Cryptoxanthin (RC00478)

Pathways:
Carotenoid biosynthesis (map00906)
Metabolic pathways (map01100)
Biosynthesis of secondary metabolites (map01110)

Modules:
Zeaxanthin biosynthesis, lycopene => beta-carotene => zeaxanthin (M01045)

Enzymes:
beta-carotene 3-hydroxylase (EC 1.14.15.24)
(EC 1.14.13.-)
(EC 1.14.-.-)

Orthologs:
beta-carotene hydroxylase (crtR, K02294)
beta-carotene 3-hydroxylase (crtZ, K15746): Arabidopsis BETA-OHASE_1, BETA-OHASE_2
beta-ring hydroxylase (LUT5, CYP97A3, K15747): Arabidopsis CYP97A3
beta-carotene 3-hydroxylase (CYP175A, K22492)
beta-carotene 4-ketolase/3-hydroxylase (CRTS, ASY, K23037)

Comment:
the first step of two-step reaction (see R09747, R07558+R07559)

Cross-references:
RHEA: 30326
